Organism: Homo sapiens

Regulation collected from pathway and interaction resources:
PRKACA (cAMP-dependent protein kinase catalytic subunit alpha) acts on [this gene product] [HPRD, PhosphoPoint, PhosphoSite, iPTMnet, phosphoELM; PMID 11744745, 12411514, 12730338]
STK39 (STE20/SPS1-related proline-alanine-rich protein kinase) inhibits [this gene product] [PhosphoSite, SIGNOR, iPTMnet; PMID 23431199, 30377224, 21317537]
AHCYL1 (S-adenosylhomocysteine hydrolase-like protein 1) activates [this gene product] [SIGNOR; PMID 21317537]
Signalling regulators without a cited paper, each acts on [this gene product]: PRKX, PRKY [HPRD, PhosphoSite, phosphoELM]; TTK [PhosphoSite]
AR (Androgen receptor) regulates transcription of [this gene product] [HTRIdb; PMID 20610535]
FOXA2 (Hepatocyte nuclear factor 3-beta) induces transcription of [this gene product] [Pavlidis2021; PMID 25921584]
FOXP3 (Forkhead box protein P3) regulates transcription of [this gene product] [HTRIdb; PMID 20554955]
JUN (Transcription factor Jun) induces transcription of [this gene product] [ExTRI, NTNU.Curated; PMID 22243239]
NFKB1 (Nuclear factor NF-kappa-B p105 subunit) induces transcription of [this gene product] [ExTRI, NTNU.Curated; PMID 22243239]
TP53 (Cellular tumor antigen p53) induces transcription of [this gene product] [ExTRI, NTNU.Curated; PMID 22243239]
Phosphorylation at Ser12 by TTK [PhosphoSite]
Phosphorylation at Ser65 by STK39 [PhosphoSite]
Phosphorylation at Ser982 by PRKACA [KEA; PMID 11744745]
Phosphorylation at Ser1026 by PRKACA [HPRD, PhosphoSite, phosphoELM]; PRKX [HPRD, PhosphoSite, phosphoELM]; PRKY [HPRD, PhosphoSite, phosphoELM]
Binding partners, no direction known: SREBF2 [SPIKE; PMID 20936779]

Intercellular roles and location: cell surface, extracellular, intracellular, peripheral, plasma membrane, receptor, transmembrane, transporter

Target: SLC4A4
Identifier: Q9Y6R1
Protein name: Electrogenic sodium bicarbonate cotransporter 1